Nitrogen metabolism in Methanosarcina acetivorans C2A
Subsystem of OptFlux repository model iVS941, a genome-scale metabolic model of Methanosarcina acetivorans C2A. It holds 2 reactions and 4 genes.
The model file names no subsystems; reactions are grouped by the subsystem or pathway that their identifiers have in BiGG, VMH, KEGG or MetaCyc, so a group may be only a fragment of its pathway.

reaction | equation | compartment | EC | gene rule | PMID
nitrite Reductase NADPH | 5 H + 3 Nicotinamide adenine dinucleotide phosphate reduced + Nitrite => 2 H2O + 3 NADP+ + Ammonium | cytosol | 1.7.1.4 | MA_RS03595 [MA0685] or MA_RS16545 [MA3165] or MA_RS16555 [MA3167] | -
Carbonic acid hydro lyase | Carbonic acid <=> CO2 + H2O | cytosol | - | MA_RS05725 [MA1098] | -

Genes: MA_RS03595, MA_RS16545, MA_RS16555, MA_RS05725